Roles of c-Myc in colorectal cancer (CRC) organoids
Emerging Roles of C-Myc in Cancer Stem Cell-Related Signaling and Resistance to Cancer Chemotherapy: A Potential Therapeutic Target Against Colorectal Cancer. Mohamed Elbadawy, et al. Int J Mol Sci. 2019 May;20(9):2340. PMC6539579, F5

Roles of c-Myc in colorectal cancer (CRC) organoids. Overexpression of c-Myc results in expansion of the intestinal stem and the progenitor cells, which in turn increases organoid formation and proliferation. The mechanisms might be regulated by PCNA-associated factor (PAF)/Wnt/βcatenin signaling, Hedgehog signaling, cell migration-inducing and hyaluronan-binding protein (CEMIP)-dependent pathway through ERK1/2 or silencing the PR domain containing (PRDM)1 gene. The upper head arrows indicate increase while the lower ones indicate the consequences.

Automatic matches of the figure's words to Homo sapiens gene names (unchecked): CEMIP, PRDM1, GLI1
